Organism: Corynebacterium glutamicum ATCC 13032
Source: Abasy Atlas

Activated targets (8):
- cg2651, hypothetical protein: weak evidence
- cg2657, hypothetical protein: weak evidence
- sigB (cg2102), RNA polymerase sigma factor SigB: weak evidence
- cg1121: weak evidence
- cg3309: weak evidence
- cg2546, hypothetical protein: weak evidence
- cg2545: weak evidence
- cg0756, carbon starvation protein A: weak evidence

Repressed targets (41):
- fruR (cg2118), sugar metabolism transcriptional regulator: weak evidence
- ald (cg3096), aldehyde dehydrogenase: weak evidence
- aroG (cg1129), phospho-2-dehydro-3-deoxyheptonate aldolase: weak evidence
- cg2610, ABC-type dipeptide/oligopeptide/nickel transport system, component: weak evidence
- leuB (cg1453), 3-isopropylmalate dehydrogenase: strong evidence
- gluC (cg2138), glutamate permease: weak evidence
- cg1085: weak evidence
- trpB (cg3363), tryptophan synthase subunit beta: strong evidence
- trpC (cg3362), bifunctional indole-3-glycerol phosphate synthase/phosphoribosylanthranilate isomerase: strong evidence
- trpA (cg3364), tryptophan synthase subunit alpha: strong evidence
- trpG (cg3360), anthranilate synthase component II: strong evidence
- trpD (cg3361), anthranilate phosphoribosyltransferase: strong evidence
- trpE (cg3359), anthranilate synthase component I: strong evidence
- cg1612, acetyltransferase: weak evidence
- gluB (cg2137), glutamate binding protein: weak evidence
- cg3022: weak evidence
- cg1658, major facilitator superfamily permease: weak evidence
- cg1615: weak evidence
- leuD (cg1488), isopropylmalate isomerase small subunit: strong evidence
- ackA (cg3047), acetate kinase: weak evidence
- leuC (cg1487), isopropylmalate isomerase large subunit: strong evidence
- rbsA (cg1411), ABC-type sugar (aldose) transport system, ATPase component: weak evidence
- cg2894, TetR family regulatory protein: weak evidence
- rbsC (cg1412), ribose/xylose/arabinose/galactoside ABC-type transporter permease: weak evidence
- cgtR10 (cg1084), two component response regulator: weak evidence
- cg0961, hypothetical protein: weak evidence
- cg2937, ABC-type dipeptide/oligopeptide/nickel transport system, component: weak evidence
- cg2893, major facilitator superfamily permease: weak evidence
- gluA (cg2136), glutamate uptake system ATP-binding protein: weak evidence
- rbsR (cg1410), LacI family transcriptional regulator: weak evidence
- cmk (cg1616), cytidylate kinase: weak evidence
- cg1419, Na+-dependent transporter: weak evidence
- der (cg1617), GTP-binding protein EngA: weak evidence
- pcaG (cg2630), protocatechuate dioxygenase alpha subunit: weak evidence
- cg1413, sugar-binding protein: weak evidence
- cg2565, hypothetical protein: weak evidence
- cg3329, hypothetical protein: weak evidence
- sucC (cg2837), succinyl-CoA synthetase subunit beta: weak evidence
- sucD (cg2836), succinyl-CoA synthetase subunit alpha: weak evidence
- catA1 (cg2636), catechol 1,2-dioxygenase: weak evidence
- glcB (cg2559), malate synthase G: weak evidence

Regulon: ltbR regulon
Regulator gene: cg1486
